Regulator: SLC24A5
Type: protein
Organism: Homo sapiens
Identifier: Q71RS6
Protein name: Sodium/potassium/calcium exchanger 5

Targets:
SLC24A5 up-regulates the quantity of sodium(1+) (chemical) by relocalization. PMID 30173760
SLC24A5 down-regulates the quantity of calcium(2+) (small molecule) by relocalization. PMID 30173760
SLC24A5 down-regulates the quantity of potassium(1+) (small molecule) by relocalization. PMID 30173760